Pathway figure: Promising Antigens for the New Frontier of Targeted Immunotherapy in Multiple Myeloma
Paper: Promising Antigens for the New Frontier of Targeted Immunotherapy in Multiple Myeloma. Shih-Feng Cho, et al. Cancers (Basel). 2021 Dec;13(23):6136. PMC8657018, F1
Text mining of the figure suggests these Homo sapiens genes: TAM, CD38, JAK1, STAT3, SLAMF7, IKZF1
Text mining of the figure suggests these Mus musculus genes: Cd38, Jak1, Stat3, Slamf7, Ikzf1

Caption: Pathobiological function of validated MM target antigens commonly used in current MM immunotherapies. (A) CD38, a receptor and an ectoenzyme, regulates the conversion of NAD+ to ADO, which contributes to the immunocompromised tumor microenvironment. IL-6, an important MM growth, survival, and immunosuppressive cytokine, mainly produced by non-myeloma BM cells (i.e., BMSCs, MDSC, OC, and TAM), binds to IL-6R, which interacts with gp130 to activate the JAK1/2-STAT1/3 signaling pathway and subsequently downregulates CD38 expression in MM cells. (B) BCMA is the cognate receptor for APRIL and BAFF, which are present in the BM microenvironment. APRIL, an important plasma cell factor, preferentially binds to BCMA when compared with BAFF, to induce signaling pathways critical to promote survival, proliferation, and drug resistance, as well as immunosuppression of MM cells. BCMA expression is induced by BLIMP1, a key plasma cell transcriptional regulator, and BCMA protein is cleaved by gamma (γ)-secretase, resulting in the soluble form (sBCMA) that is detected in MM patient serum and correlated with disease advancement. (C) CD138, the transmembrane heparan sulfate proteoglycan syndecan-1, is overexpressed in malignant plasma cells and its levels are associated with increased proliferation and survival, as well as decreased apoptosis in MM cell lines and patient MM cells. Levels of shed CD138 (sCD138) cleaved by metalloproteinases and heparanase in MM patient serum samples are also linked to disease progression and sCD138 acts locally or distally with various effector molecules (i.e., IL-6, APRIL, and VEGF) to impact tumor progression. (D) SLAMF7, also named CS1, promotes adhesion of MM cells to BMSCs. The expression of SLAMF7 is regulated by the transcriptional factor IKZF1 (Ikaros), a MM-related target by lenalidomide and pomalidomide, in MM cells. Soluble SLAMF7 (sSLAMF7) is detected in patient serum and promotes MM cell growth via homophilic interaction with SLAMF7 on MM cells. Among these four MM antigens, BCMA has the most limited expression at the transcript and protein levels in plasma cells but no other normal tissues except a minute subset of plasmacytoid dendritic cell. ADO, adenosine; ADPR, ADP-ribose; APRIL, A proliferation inducing ligand; BAFF, B-cell activating factor; BMSC, bone marrow stromal cell; JAK, Janus kinase; MDSC, myeloid-derived suppressor cell; NAD+, nicotinamide adenine dinucleotide; OC, osteoclast; TAM, tumor-associated macrophages; VEGF, vascular endothelial growth factor.
